Sarma2012 - Interaction topologies of MAPK cascade (M4_K2_QSS_PSEQ) (BioModels BIOMD0000000433)

Organism: cellular organisms
Publication: PMID 22748295
Annotated as: GO:0000165

Sarma2012 - Interaction topologies of MAPK cascade (M4_K2_QSS_PSEQ)
The paper presents the various interaction topologies between the kinases and phosphatases of MAPK cascade. They are represented as M1, M2, M3 and M4. The kinases of the cascades are MKKK, MKK and MK, and Phos1, Phos2 and Phos3 are phosphatases of the system. All three kinases in a M1 type network have specific phosphatases Phos1, Phos2 and Phos3 for the dephosphorylation process. In a M2 type system, kinases MKKK and MKK are dephosphorylated by Phos1 and MK is dephosphorylated by Phos2. The architecture of system like M3 is such that MKKK gets dephosphorylated by Phos1, whereas Phos2 dephosphorylates both MKK and MK. Finally, the MAPK cascade exhibiting more complex design of interaction such as M4 is such that MKKK and MKK are dephosphorylated by Phos1 whereas MKK and MK are dephosphorylated by Phos2. In addition, as it is plausible that the kinases can sequester their respective phosphatases by binding to them, this is considered in the design of the systems (PSEQ-sequestrated system; USEQ-Unsequestrated system). The robustness of different interaction designs of the systems is checked, considering both MichaelisMenten type kinetics (K1) and elementary mass action kinetics (K2). In the living systems, the MAPK cascade transmit both short and long duration signals where short duration signals trigger proliferation and long duration signals trigger cell differentiation. These signal variants are considered to interpret the systems behaviour. It is also tested how the robustness and signal response behaviour of K2 models are affected when K2 assumes quasi steady state (QSS). The combinations of the above variants resulted in 40 models (MODEL1204280001-MODEL1204280040). All these 40 models are available from BioModels Database .
Models that correspond to type M4 with mass-action kinetics K2, in four condition 1) USEQ [ MODEL1204280020 - M4_K2_USEQ], 2) PSEQ [ MODEL1204280024 - M4_K2_PSEQ], 3) QSS_USEQ [ MODEL1204280036 - M4_K2_QSS_USEQ] and 4) QSS_PSEQ [ MODEL1204280040 - M4_K2_QSS_PSEQ] are available from the curated branch. The remaining 36 models can be accessed from the non-curated branch.
This model [ MODEL1204280040 - M4_K2_QSS_PSEQ] correspond to type M4 with mass-action kinetics K2, in QSS (quasi steady state) and USEQ (Unsequestrated ) condition. .
This model is described in the article:
Different designs of kinase-phosphatase interactions and phosphatase sequestration shapes the robustness and signal flow in the MAPK cascade.
Sarma U, Ghosh I.
BMC Syst Biol. 2012 Jul 2;6(1):82.
Abstract:
BACKGROUND: The three layer mitogen activated protein kinase (MAPK) signaling cascade exhibits different designs of interactions between its kinases and phosphatases. While the sequential interactions between the three kinases of the cascade are tightly preserved, the phosphatases of the cascade, such as MKP3 and PP2A, exhibit relatively diverse interactions with their substrate kinases. Additionally, the kinases of the MAPK cascade can also sequester their phosphatases. Thus, each topologically distinct interaction design of kinases and phosphatases could exhibit unique signal processing characteristics, and the presence of phosphatase sequestration may lead to further fine tuning of the propagated signal.
RESULTS: We have built four models of the MAPK cascade, each model with identical kinase-kinase interactions but unique kinases-phosphatases interactions. Our simulations unravelled that MAPK cascade's robustness to external perturbations is a function of nature of interaction between its kinases and phosphatases. The cascade's output robustness was enhanced when phosphatases were sequestrated by their target kinases. We uncovered a novel implicit/hidden negative feedback loop from the phosphatase MKP3 to its upstream kinase Raf-1, in a cascade resembling the B cell MAPK cascade. Notably, strength of the feedback loop was reciprocal to the strength of phosphatases' sequestration and stronger sequestration abolished the feedback loop completely. An experimental method to verify the presence of the feedback loop is also proposed. We further showed, when the models were activated by transient signal, memory (total time taken by the cascade output to reach its unstimulated level after removal of signal) of a cascade was determined by the specific designs of interaction among its kinases and phosphatases.
CONCLUSIONS: Differences in interaction designs among the kinases and phosphatases can differentially shape the robustness and signal response behaviour of the MAPK cascade and phosphatase sequestration dramatically enhances the robustness to perturbations in each of the cascade. An implicit negative feedback loop was uncovered from our analysis and we found that strength of the negative feedback loop is reciprocally related to the strength of phosphatase sequestration. Duration of output phosphorylation in response to a transient signal was also found to be determined by the individual cascade's kinase-phosphatase interaction design.

Compartments: compartment (size 1) GO:0005623; No Name (size 1)

Species
- MKKK [compartment]: symbol species_1; initial 300; UniProt P04049 RAF1
- MKKK_P [compartment]: symbol species_2; initial 0; UniProt P04049 RAF1; KEGG C00562
- MKK [compartment]: symbol species_3; initial 1200; UniProt Q02750 MAP2K1
- MKK_P [compartment]: symbol species_4; initial 0; UniProt Q02750 MAP2K1; KEGG C00562
- MKK_PP [compartment]: symbol species_5; initial 0; UniProt Q02750 MAP2K1; KEGG C00562
- MK [compartment]: symbol species_6; initial 1200; UniProt P27361 MAPK3
- MK_P [compartment]: symbol species_7; initial 0; UniProt P27361 MAPK3; KEGG C00562
- MK_PP [compartment]: symbol species_8; initial 0; UniProt P27361 MAPK3; KEGG C00562
- P1 [compartment]: symbol species_9; initial 100; UniProt P51452 DUSP3
- P2 [compartment]: symbol species_10; initial 200; UniProt P51452 DUSP3
- Sig [compartment]: symbol species_11; initial 20; UniProt P61225 RAP2B

Reactions
1. 1: MKKK [compartment] => MKKK_P [compartment]
   modifiers: Sig [compartment] (raises the rate), MKKK [compartment]
   rate = compartment_1 * function_1(species_1, parameter_1, k1, species_11)
   with k1 = 1
   GO:0016310
2. 2: MKKK_P [compartment] => MKKK [compartment]
   modifiers: MKKK [compartment], P1 [compartment] (raises the rate), MKK_PP [compartment] (lowers the rate), MKK_P [compartment] (lowers the rate), MKK [compartment] (lowers the rate), MKKK_P [compartment]
   rate = compartment_1 * function_2(species_2, species_1, species_9, species_5, species_4, species_3, parameter_11, parameter_2, parameter_5, parameter_6, k2a)
   with k2a = 0.086
   GO:0016311
3. 3: MKK [compartment] => MKK_P [compartment]
   modifiers: MKKK_P [compartment] (raises the rate), MKK_P [compartment], MKK [compartment]
   rate = compartment_1 * function_3(k3, species_2, species_3, parameter_3, species_4, parameter_4)
   with k3 = 0.01
   GO:0016310
4. 4: MKK_P [compartment] => MKK_PP [compartment]
   modifiers: MKKK_P [compartment] (raises the rate), MKK [compartment] (lowers the rate), MKK_P [compartment]
   rate = compartment_1 * function_4(k4, species_2, species_4, parameter_4, species_3, parameter_3)
   with k4 = 15
   GO:0016310
5. 5: MKK_PP [compartment] => MKK_P [compartment]
   modifiers: MKK_P [compartment], MK_P [compartment] (lowers the rate), MK_PP [compartment] (lowers the rate), P1 [compartment] (raises the rate), MKK [compartment] (lowers the rate), MK [compartment] (lowers the rate), MKKK [compartment] (lowers the rate), MKKK_P [compartment] (lowers the rate), P2 [compartment] (raises the rate), MKK_PP [compartment]
   rate = compartment_1 * function_5(species_5, species_4, species_7, species_8, species_9, species_3, species_6, k5a, parameter_5, species_1, species_2, k5b, species_10, parameter_13, parameter_6, parameter_11, parameter_2, parameter_14, parameter_12, parameter_10, parameter_9)
   with k5a = 0.092, k5b = 0.092
   GO:0016311
6. 6: MKK_P [compartment] => MKK [compartment]
   modifiers: P1 [compartment] (raises the rate), MKK_PP [compartment] (lowers the rate), MK_P [compartment] (lowers the rate), MK_PP [compartment] (lowers the rate), MKK [compartment], MK [compartment] (lowers the rate), MKKK [compartment] (lowers the rate), MKKK_P [compartment] (lowers the rate), P2 [compartment] (raises the rate), MKK_P [compartment]
   rate = compartment_1 * function_6(species_9, species_4, species_5, species_7, species_8, species_3, species_6, k6a, parameter_6, species_1, species_2, species_10, parameter_14, parameter_2, parameter_11, parameter_5, k6b, parameter_13, parameter_12, parameter_10, parameter_9)
   with k6a = 0.086, k6b = 0.086
   GO:0016311
7. 7: MK [compartment] => MK_P [compartment]
   modifiers: MKK_PP [compartment] (raises the rate), MK_P [compartment], MK [compartment]
   rate = compartment_1 * function_7(k7, species_5, species_6, parameter_7, species_7, parameter_8)
   with k7 = 0.01
   GO:0016310
8. 8: MK_P [compartment] => MK_PP [compartment]
   modifiers: MKK_PP [compartment] (raises the rate), MK [compartment] (lowers the rate), MK_P [compartment]
   rate = compartment_1 * function_8(k7, species_5, species_7, parameter_8, species_6, parameter_7)
   with k7 = 15
   GO:0016310
9. 9: MK_PP [compartment] => MK_P [compartment]
   modifiers: P1 [compartment] (lowers the rate), MKK_P [compartment] (lowers the rate), MK_P [compartment], MKK [compartment] (lowers the rate), MK [compartment] (lowers the rate), P2 [compartment] (raises the rate), MK_PP [compartment]
   rate = compartment_1 * function_9(species_8, species_9, species_4, species_7, species_3, species_6, species_10, parameter_9, parameter_13, parameter_14, parameter_12, parameter_10, k9b)
   with k9b = 0.092
   GO:0016311
10. 10: MK_P [compartment] => MK [compartment]
   modifiers: MKK_PP [compartment] (lowers the rate), MKK_P [compartment] (lowers the rate), MK_PP [compartment] (lowers the rate), MKK [compartment] (lowers the rate), MK [compartment], P2 [compartment] (raises the rate), MK_P [compartment]
   rate = compartment_1 * function_10(species_7, species_5, species_4, species_8, species_3, species_6, species_10, parameter_10, parameter_13, parameter_14, parameter_12, parameter_9, k10b)
   with k10b = 0.086
   GO:0016311

Functions
- function_10(MK_P, MKK_PP, MKK_P, MK_PP, MKK, MK, P2, K10b, K5b, K6b, Kse2, K9b, k10b) = k10b * P2 * MK_P / K10b / (1 + MKK_PP / K5b + MKK_P / K6b + MKK / Kse2 + MK / Kse2 + MK_P / K10b + MK_PP / K9b)
- function_1(MKKK, K1, k1, Sig) = k1 * Sig * MKKK / (K1 + MKKK)
- function_6(P1, MKK_P, MKK_PP, MK_P, MK_PP, MKK, MK, k6a, K6a, MKKK, MKKK_P, P2, K6b, K2a, Kse1, K5a, k6b, K5b, Kse2, K10b, K9b) = k6a * P1 * MKK_P / K6a / (1 + MKKK_P / K2a + MKKK / Kse1 + MKK_PP / K5a + MKK_P / K6a + MKK / Kse1) + k6b * P2 * MKK_P / K6b / (1 + MKK_PP / K5b + MKK_P / K6b + MKK / Kse2 + MK / Kse2 + MK_P / K10b + MK_PP / K9b)
- function_2(MKKK_P, MKKK, P1, MKK_PP, MKK_P, MKK, Kse1, K2a, K5a, K6a, k2a) = k2a * MKKK_P * P1 / K2a / (1 + MKKK_P / K2a + MKKK / Kse1 + MKK_PP / K5a + MKK_P / K6a + MKK / Kse1)
- function_3(k3, MKKK_P, MKK, K3, MKK_P, K4) = k3 * MKKK_P * MKK / K3 / (1 + MKK / K3 + MKK_P / K4)
- function_4(k4, MKKK_P, MKK_P, K4, MKK, K3) = k4 * MKKK_P * MKK_P / K4 / (1 + MKK / K3 + MKK_P / K4)
- function_5(MKK_PP, MKK_P, MK_P, MK_PP, P1, MKK, MK, k5a, K5a, MKKK, MKKK_P, k5b, P2, K5b, K6a, Kse1, K2a, K6b, Kse2, K10b, K9b) = k5a * P1 * MKK_PP / K5a / (1 + MKKK_P / K2a + MKKK / Kse1 + MKK_PP / K5a + MKK_P / K6a + MKK / Kse1) + k5b * P2 * MKK_PP / K5b / (1 + MKK_PP / K5b + MKK_P / K6b + MKK / Kse2 + MK / Kse2 + MK_P / K10b + MK_PP / K9b)
- function_7(k7, MKK_PP, MK, K7, MK_P, K8) = k7 * MKK_PP * MK / K7 / (1 + MK / K7 + MK_P / K8)
- function_9(MK_PP, MKK_PP, MKK_P, MK_P, MKK, MK, P2, K9b, K5b, K6b, Kse2, K10b, k9b) = k9b * P2 * MK_PP / K9b / (1 + MKK_PP / K5b + MKK_P / K6b + MKK / Kse2 + MK / Kse2 + MK_P / K10b + MK_PP / K9b)
- function_8(k7, MKK_PP, MK_P, K8, MK, K7) = k7 * MKK_PP * MK_P / K8 / (1 + MK / K7 + MK_P / K8)

Parameters
parameter_1 (K1) = 100; parameter_2 (K2a) = 54.3; parameter_3 (K3) = 50.5; parameter_4 (K4) = 500; parameter_5 (K5a) = 24.3; parameter_6 (K6a) = 108.6; parameter_7 (K7) = 50.5; parameter_8 (K8) = 500; parameter_9 (K9b) = 24.3; parameter_10 (K10b) = 108.6; parameter_11 (Kse1) = 0.06; parameter_12 (Kse2) = 0.06
parameter_13 (K5b) = 24.3; parameter_14 (K6b) = 108.6